MIR941-1 (Homo sapiens): relations recorded in Comparative Toxicogenomics Database

MIR941-1 is affected by benzo[a]pyrene [PMID 27901495]; sodium arsenite [PMID 34032870].